3,4-Bis(7-chloroindol-3-yl)pyrrole-2,5-dicarboxylate (cpd20946) in ModelSEED biochemistry

formula C22H11Cl2N3O4, charge -2, mass 453.0; SMILES O=C([O-])c1[nH]c(C(=O)[O-])c(-c2c[nH]c3c(Cl)cccc23)c1-c1c[nH]c2c(Cl)cccc12; InChIKey OAMCCJASDLMTOO-UHFFFAOYSA-L

Synonyms: 3,4-bis(7-chloro-1H-indol-3-yl)-1H-pyrrole-2,5-dicarboxylate; Dichlorochromopyrrolate; dichlorochromopyrrolate; dichlorochromopyrrolic acid

KEGG C19698; MetaCyc CPD-11754; ChEBI 59198

Formed in:
- O2 + 4 2-Imino-3-(7-chloroindol-3-yl)propanoate => 2 H2O + 2 NH3 + 2 H+ + 2 3,4-Bis(7-chloroindol-3-yl)pyrrole-2,5-dicarboxylate (rxn16410, EC 1.21.3.9, 4.3.1.26)
- 2 2-Imino-3-(7-chloroindol-3-yl)propanoate <=> NH3 + 3 H+ + 3,4-Bis(7-chloroindol-3-yl)pyrrole-2,5-dicarboxylate (rxn21154, EC 4.3.1.26)
- H2O2 + 2 2-Imino-3-(7-chloroindol-3-yl)propanoate => 2 H2O + NH3 + H+ + 3,4-Bis(7-chloroindol-3-yl)pyrrole-2,5-dicarboxylate (rxn49789)
Consumed in:
- 4 NADH + 4 O2 + 6 H+ + 3,4-Bis(7-chloroindol-3-yl)pyrrole-2,5-dicarboxylate => 6 H2O + 4 NAD + 2 CO2 + Dichloroarcyriaflavin A (rxn16411, EC 1.13.12.17)
- NH3 + H+ + 3,4-Bis(7-chloroindol-3-yl)pyrrole-2,5-dicarboxylate => 3,4-bis(7-chloro-1H-indol-3-yl)-2,5-diiminohexanedioate (rxn45703)